A lipid-related gene of Arabidopsis thaliana (LIPID MAPS Proteome Database).

Domains: Bifunctional inhibitor/plant lipid transfer protein/seed storage helical domain

Together, these records describe AT1G43666, bifunctional inhibitor/lipid-transfer protein/seed storage 2S albumin superfamily protein (Arabidopsis thaliana).